Regulator: EBF1 (EBF transcription factor 1)
Organism: Homo sapiens
Source: CollecTRI2
Regulator class: DNA-binding transcription factor
Content: signed links from curated resources and from text mining of abstracts (ExTRI2); counts in brackets are statements of an increase or a decrease

Activated targets (57):
- CEACAM1 (CEA cell adhesion molecule 1): GEREDB; PMID 17429843
- PPP1R1B (protein phosphatase 1 regulatory inhibitor subunit 1B): ExTRI2; PMID 28137879
- CD40 (CD40 molecule): ExTRI2; PMID 30878028, 23997984
- HOXA7 (homeobox A7): ExTRI2; PMID 18579683
- CD79B (CD79b molecule): ExTRI2, TFactS, GEREDB (7 up, 0 down); PMID 9858563, 33452395, 10942392, 23174882, 36383217
- PSMB5 (proteasome 20S subunit beta 5): ExTRI2; PMID 20207529
- FGD5 (FYVE, RhoGEF and PH domain containing 5): ExTRI2; PMID 35761386
- CHGA (chromogranin A): ExTRI2, NTNU Curated (2 up, 0 down); PMID 15054865
- CNTN1 (contactin 1): ExTRI2; PMID 25820347
- PDGFRB (platelet derived growth factor receptor beta): ExTRI2; PMID 34272603
- KCNA2 (potassium voltage-gated channel subfamily A member 2): ExTRI2 (6 up, 0 down); PMID 37607607
- BCL11B (BCL11 transcription factor B): ExTRI2; PMID 28137879
- CD274 (CD274 molecule): ExTRI2; PMID 29946193
- ESRRA (estrogen related receptor alpha): ExTRI2; PMID 32130892
- IGLL1 (immunoglobulin lambda like polypeptide 1): ExTRI2, TFactS (6 up, 1 down); PMID 17363301, 9022034, 12748286, 10779354
- SLAMF1 (signaling lymphocytic activation molecule family member 1): ExTRI2 (2 up, 0 down); PMID 27424222, 29284783
- CXCL12 (C-X-C motif chemokine ligand 12): ExTRI2, TFactS, CytReg, GEREDB (5 up, 0 down); PMID 17374609
- CD79A (CD79a molecule): ExTRI2, TFactS, GEREDB (11 up, 1 down); PMID 20385820, 8497258, 1915300, 10942392, 15361869, 8491377, 29440261, 11000405 and 11 more
- LEP (leptin): ExTRI2; PMID 20172967
- VPREB1 (V-set pre-B cell surrogate light chain 1): ExTRI2, TFactS (5 up, 1 down); PMID 11994467, 9252117, 18606452, 15737573, 14960572
- CCL15 (C-C motif chemokine ligand 15): ExTRI2; PMID 17374609
- MCAM (melanoma cell adhesion molecule): ExTRI2; PMID 34272603
- POU2AF1 (POU class 2 homeobox associating factor 1): ExTRI2; PMID 18714008
- CAV1 (caveolin 1): ExTRI2 (2 up, 0 down); PMID 36497195
- GFI1B (growth factor independent 1B transcriptional repressor): ExTRI2, NTNU Curated (2 up, 0 down); PMID 24068669
- PGR (progesterone receptor): ExTRI2 (2 up, 0 down); PMID 6792848
- CD19 (CD19 molecule): ExTRI2, TFactS, GEREDB (5 up, 1 down); PMID 10698309, 33452395, 23174882, 28781276, 15544702, 15580294, 14960572
- SP7 (Sp7 transcription factor): ExTRI2 (2 up, 0 down); PMID 33582307
- OMP (olfactory marker protein): ExTRI2, TFactS (2 up, 0 down); PMID 8474458, 9579406
- RAG2 (recombination activating 2): ExTRI2; PMID 10435576
- FBN1 (fibrillin 1): ExTRI2 (3 up, 0 down); PMID 37326054
- HCRT (hypocretin neuropeptide precursor): ExTRI2 (2 up, 1 down); PMID 11854267, 29207107
- PPARGC1A (PPARG coactivator 1 alpha): ExTRI2; PMID 32130892
- ZNF521 (zinc finger protein 521): ExTRI2; PMID 18338816, 33155406
- RAG1 (recombination activating 1): ExTRI2; PMID 10435576
- MYC (MYC proto-oncogene, bHLH transcription factor): ExTRI2 (4 up, 2 down); PMID 33619557, 35857872, 37787076, 35245453
- GSTP1 (glutathione S-transferase pi 1): ExTRI2 (4 up, 0 down); PMID 32329523, 34272166
- AICDA (activation induced cytidine deaminase): ExTRI2; PMID 23775715
- BLK (BLK proto-oncogene, Src family tyrosine kinase): ExTRI2, TFactS (6 up, 0 down); PMID 10553071, 14594818
- PPARG (peroxisome proliferator activated receptor gamma): TFactS; PMID 17060461
- CEBPD (CCAAT enhancer binding protein delta): ExTRI2; PMID 17060461
- CD53 (CD53 molecule): ExTRI2; PMID 17429843, 31748347
- G3BP2 (G3BP stress granule assembly factor 2): ExTRI2; PMID 35761386
- FAM3C (FAM3 metabolism regulating signaling molecule C): ExTRI2 (3 up, 0 down); PMID 34378027
- ST6GAL2 (ST6 beta-galactoside alpha-2,6-sialyltransferase 2): GEREDB; PMID 19768537
- POSTN (periostin): ExTRI2, TFactS, GEREDB (2 up, 0 down); PMID 17374609
- ATP2A1 (ATPase sarcoplasmic/endoplasmic reticulum Ca2+ transporting 1): ExTRI2; PMID 24786561
- PAX5 (paired box 5): ExTRI2, TFactS (14 up, 0 down); PMID 16464566, 10435576, 34272166, 19996307, 18176567, 18722139, 18714008, 15469848 and 9 more
- BCL6 (BCL6 transcription repressor): ExTRI2; PMID 23775715
- TMPO-AS1 (TMPO antisense RNA 1): ExTRI2; PMID 32087328
- WNT10A (Wnt family member 10A): ExTRI2 (2 up, 0 down); PMID 34506541
- CXCL5 (C-X-C motif chemokine ligand 5): CytReg; PMID 17374609
- PTGS2 (prostaglandin-endoperoxide synthase 2): ExTRI2; PMID 31405952
- FAM171A1 (family with sequence similarity 171 member A1): ExTRI2; PMID 37653187
- EBF1 (EBF transcription factor 1): NTNU Curated; PMID 17101802
- SYT7 (synaptotagmin 7): ExTRI2; PMID 36495510
- RAB37 (RAB37, member RAS oncogene family): ExTRI2; PMID 33061809

Repressed targets (26):
- AKR1B1 (aldo-keto reductase family 1 member B): ExTRI2 (0 up, 2 down); PMID 36397644
- BGLAP (bone gamma-carboxyglutamate protein): ExTRI2; PMID 20172967
- CD74 (CD74 molecule): ExTRI2; PMID 29099283
- CDKN1A (cyclin dependent kinase inhibitor 1A): ExTRI2; PMID 32676457
- CEBPA (CCAAT enhancer binding protein alpha): ExTRI2, TFactS, NTNU Curated (3 up, 3 down); PMID 17060461, 36048017, 18176567
- EIF6 (eukaryotic translation initiation factor 6): ExTRI2; PMID 26685190
- FOXO1 (forkhead box O1): ExTRI2, NTNU Curated (1 up, 2 down); PMID 24068669, 20543837, 18714008, 23213261
- GATA3 (GATA binding protein 3): ExTRI2, NTNU Curated (0 up, 6 down); PMID 23684985
- HOXA9 (homeobox A9): ExTRI2 (0 up, 2 down); PMID 20971928
- ID2 (inhibitor of DNA binding 2): ExTRI2 (0 up, 4 down); PMID 19122139, 18176567, 23812095
- ID3 (inhibitor of DNA binding 3): ExTRI2 (0 up, 2 down); PMID 19122139
- IL6 (interleukin 6): ExTRI2 (1 up, 1 down); PMID 34323408, 37115319
- MIR124-3 (microRNA 124-3): ExTRI2; PMID 35761386
- MIR23A (microRNA 23a): ExTRI2; PMID 28704388
- MIR34A (microRNA 34a): ExTRI2 (0 up, 2 down); PMID 29946193
- MYB (MYB proto-oncogene, transcription factor): ExTRI2; PMID 24068669
- PNO1 (partner of NOB1 homolog): ExTRI2 (1 up, 2 down); PMID 30862720, 32676457
- PRDM1 (PR/SET domain 1): NTNU Curated; PMID 22634309
- PRKCQ (protein kinase C theta): NTNU Curated; PMID 24657615
- PSMB1 (proteasome 20S subunit beta 1): ExTRI2; PMID 36602366
- PTPRC (protein tyrosine phosphatase receptor type C): ExTRI2 (0 up, 2 down); PMID 28781276, 23893300
- SPI1 (Spi-1 proto-oncogene): ExTRI2; PMID 18176567
- STAT5A (signal transducer and activator of transcription 5A): ExTRI2; PMID 33188849
- TCF7 (transcription factor 7): ExTRI2; PMID 23812095
- TNF (tumor necrosis factor): ExTRI2; PMID 37115319
- TP53 (tumor protein p53): ExTRI2; PMID 32676457

Targets with no sign in the literature, given a positive sign by the database's default rules (32):
- ABCB1 (ATP binding cassette subfamily B member 1): ExTRI2; PMID 37326054
- ABCC1 (ATP binding cassette subfamily C member 1 (ABCC1 blood group)): ExTRI2; PMID 37326054
- ADCY3 (adenylate cyclase 3): TFactS
- ATF5 (activating transcription factor 5): ExTRI2, TRRUST; PMID 20423929
- BCR (BCR activator of RhoGEF and GTPase): ExTRI2; PMID 23997984, 21735360
- BMP4 (bone morphogenetic protein 4): ExTRI2; PMID 16010442
- CD38 (CD38 molecule): ExTRI2; PMID 15580294
- CNGA2 (cyclic nucleotide gated channel subunit alpha 2): TFactS
- EN1 (engrailed homeobox 1): GEREDB; PMID 20457148, 10477305
- GFI1 (growth factor independent 1 transcriptional repressor): NTNU Curated; PMID 24068669
- GLDN (gliomedin): ExTRI2; PMID 27889898
- GNAL (G protein subunit alpha L): TFactS
- IGLL5 (immunoglobulin lambda like polypeptide 5): ExTRI2; PMID 11535632
- ISL1 (ISL LIM homeobox 1): ExTRI2; PMID 29751772
- JCHAIN (joining chain of multimeric IgA and IgM): ExTRI2; PMID 16962668
- LINC00870 (long independently transcribed non-coding RNA 870): ExTRI2; PMID 32959224
- MYRF (myelin regulatory factor): ExTRI2; PMID 27802138
- ONECUT1 (one cut homeobox 1): ExTRI2; PMID 37941991
- PENK (proenkephalin): ExTRI2; PMID 19950118
- POU4F1 (POU class 4 homeobox 1): ExTRI2; PMID 29751772
- RAD51 (RAD51 recombinase): ExTRI2; PMID 25838350
- RBP7 (retinol binding protein 7): ExTRI2; PMID 37664915
- SLC2A4 (solute carrier family 2 member 4): ExTRI2, TFactS; PMID 15654919
- STMN2 (stathmin 2): ExTRI2; PMID 15054865
- TAC1 (tachykinin precursor 1): ExTRI2; PMID 19950118
- TAC4 (tachykinin precursor 4): ExTRI2; PMID 20965576
- TCF3 (transcription factor 3): ExTRI2; PMID 15104122
- TGFB1 (transforming growth factor beta 1): ExTRI2; PMID 33646306
- USP5 (ubiquitin specific peptidase 5): ExTRI2; PMID 31281542
- UTP3 (UTP3 small subunit processome component): ExTRI2; PMID 16962668
- VPREB3 (V-set pre-B cell surrogate light chain 3): ExTRI2; PMID 14960572
- ZNF423 (zinc finger protein 423): ExTRI2; PMID 33155406
